Synthesis and degradation of ketone bodies in Escherichia coli
Subsystem of Escherichia coli str. B substr. BL21(DE3) (BioModels MODEL2408040002), a genome-scale metabolic model of Escherichia coli. It holds 1 reaction and 3 genes.
The model assigns no subsystems; reactions are grouped by the KEGG pathway of their KEGG reaction, so a group may be only a fragment of its pathway.

1. Acetyl-CoA C-acetyltransferase (ACACT1r), EC 2.3.1.9
   2 Acetyl-CoA ⇌ Acetoacetyl-CoA + CoA  (cytosol)
   Genes: fadI [ECD_02266] or atoB [ECD_02151] or fadA [ECD_03736]